MNXR185863: reaction in the MetaNetX namespace

Reaction: a (4Z,7Z,10Z,13Z,16Z,19Z)-docosahexaenoyl-containing glycerolipid + H2O = (4Z,7Z,10Z,13Z,16Z,19Z)-docosahexaenoate + RH
Not balanced or not checked.
Compounds:
- a (4Z,7Z,10Z,13Z,16Z,19Z)-docosahexaenoyl-containing glycerolipid (MNXM146694; chebi:88267), C22H31O*, charge 0, SMILES [*]C(=O)CC/C=C\C/C=C\C/C=C\C/C=C\C/C=C\C/C=C\CC
- H2O (WATER; mnx:WATER), H2O, charge 0, SMILES [H]O[H]
- (4Z,7Z,10Z,13Z,16Z,19Z)-docosahexaenoate (MNXM7161; chebi:77016), C22H31O2, charge -1, SMILES CC/C=C\C/C=C\C/C=C\C/C=C\C/C=C\C/C=C\CCC(=O)[O-]
- RH (MNXM730255; seedM:cpd11855), *, charge 0, SMILES [*]

The same reaction in each source database:
- ModelSEED rxn44669: H2O + CPD-17355 = H+ + Docosahexaenoic acid + RH
